DUSP22 (Homo sapiens): relations recorded in Comparative Toxicogenomics Database
This database curates links between chemicals and genes. Its gene-to-gene pairs are inferred by rule, often only because both genes are linked to the same chemical, so the cited papers may not show a direct effect.

DUSP22 has its expression controlled by PPARA [PMID 19710929].
DUSP22 is affected by 5-aza-2'-deoxycytidine [PMID 23300844]; aflatoxin B1 [PMID 30157460]; benzo[a]pyrene [PMID 22796920, 27901495]; benzo[e]pyrene [PMID 30157460]; bisphenol A [PMID 31601247]; chloroacetaldehyde [PMID 25596134]; cidofovir anhydrous [PMID 25596134]; cisplatin [PMID 21151649, 23300844, 25596134, 27392435]; clodronic acid [PMID 25596134]; coumestrol [PMID 19167446]; crocidolite asbestos [PMID 17331233]; dioxygen [PMID 25596134]; ethyl methanesulfonate [PMID 23649840]; fulvestrant [PMID 31601247]; ibuprofen [PMID 25596134]; ifosfamide [PMID 25596134]; methapyrilene [PMID 30157460]; methyl methanesulfonate [PMID 23649840]; nickel sulfate [PMID 22714537]; pirinixic acid [PMID 19710929]; progesterone [PMID 18037150]; sunitinib [PMID 31533062]; thifluzamide [PMID 33512557]; valproic acid [PMID 29154799].